Organism: Campylobacter concisus (strain 13826)

Sub-pathway: (S)-dihydroorotate from bicarbonate
Step 2 of 3: Aspartate carbamoyltransferase catalytic subunit, gene pyrB (Ccon26_12770), UniProt A7ZEC2, EC 2.1.3.2
  carbamoyl phosphate + L-aspartate = N-carbamoyl-L-aspartate + phosphate + H(+) [RHEA:20013]
  Function: Catalyzes the condensation of carbamoyl phosphate and aspartate to form carbamoyl aspartate and inorganic phosphate, the committed step in the de novo pyrimidine nucleotide biosynthesis pathway.
  Evidence for the pathway: by sequence model

Sub-pathway: UMP from orotate
Step 1 of 2: Orotate phosphoribosyltransferase, gene pyrE (Ccon26_20120), UniProt A7ZGD3, EC 2.4.2.10
  orotidine 5'-phosphate + diphosphate = orotate + 5-phospho-alpha-D-ribose 1-diphosphate [RHEA:10380]
  Cofactors: Mg(2+)
  Evidence for the pathway: by sequence model
Step 2 of 2: Orotidine 5'-phosphate decarboxylase, gene pyrF (Ccon26_03260), UniProt A8Z6D0, EC 4.1.1.23
  orotidine 5'-phosphate + H(+) = UMP + CO2 [RHEA:11596]
  Evidence for the pathway: by sequence model

Pathway: UMP biosynthesis via de novo pathway (pyrimidine metabolism) in Campylobacter concisus (strain 13826).
